An enzyme

[Reaction]
- a 3'-phosphopolynucleotide + H2O = a polynucleotide + phosphate

[Reactions in KEGG]
- 3'-Phosphopolynucleotide + H2O <=> Polynucleotide + Orthophosphate (R02248)

[Substrates]
- 3'-phosphopolynucleotide; H2O

[Products]
- polynucleotide; phosphate

The enzyme described above: polynucleotide 3'-phosphatase
EC 3.1.3.32
Class: Hydrolases > Acting on ester bonds > Phosphoric-monoester hydrolases
Systematic name: polynucleotide 3'-phosphohydrolase
Also called: 2'(3')-polynucleotidase; DNA 3'-phosphatase; deoxyribonucleate 3'-phosphatase; 5'-polynucleotidekinase 3'-phosphatase

[Comment]
- Also hydrolyses nucleoside 2'-, 3'- and 5'-monophosphates, but only 2'- and 3'-phosphopolynucleotides.

[Orthologs]
- Alphabaculovirus putative polynucleotide kinase / polynucleotide phosphatase / RNA ligase (PNK/PNL, K26449)
- polynucleotide 3'-phosphatase (K08075): budding yeast TPP1
- bifunctional polynucleotide phosphatase/kinase (PNKP, K08073): human PNKP; Arabidopsis AT3G14890

[History]
- EC 3.1.3.32 created 1972

[References]
- Becker A and Hurwitz J. The enzymatic cleavage of phosphate termini from polynucleotides. J Biol Chem 242:936-50 (1967) PMID:4289819
